Reactions and enzymes of one metabolic pathway
1. 4-aminobutanoate + pyruvate = succinate semialdehyde + L-alanine
   enzyme: 6-aminohexanoate aminotransferase (EC 2.6.1.116); beta-alanine-pyruvate transaminase (EC 2.6.1.18) [Homo sapiens AGXT2; Mus musculus Agxt2]; 4-aminobutyrate-2-oxoglutarate transaminase (EC 2.6.1.19) [Homo sapiens ABAT; Mus musculus Abat; Saccharomyces cerevisiae S288C UGA1; Escherichia coli K-12 gabT, puuE; Bacillus subtilis subsp. subtilis str. 168 gabT]; (R)-3-amino-2-methylpropionate-pyruvate transaminase (EC 2.6.1.40) [Homo sapiens AGXT2; Mus musculus Agxt2]; 4-aminobutyrate-pyruvate transaminase (EC 2.6.1.96) [Arabidopsis thaliana POP2]
   note: natural substrates
   ids: MetaCyc RXN-6902; BRENDA BR50304
2. 4-hydroxybutanoate + NADP+ = succinate semialdehyde + NADPH + H+
   enzyme:  (EC 1.1.1); glucuronate reductase (EC 1.1.1.19) [Homo sapiens AKR1A1; Mus musculus Akr1a1]; alcohol dehydrogenase (NADP+) (EC 1.1.1.2) [Homo sapiens AKR1A1, AKR7A3; Mus musculus Akr1a1; Saccharomyces cerevisiae S288C ADH6, ADH7, YPR1; Escherichia coli K-12 ahr, dkgA, dkgB, gpr, yahK, yeaE, yqhD]; glyoxylate reductase (EC 1.1.1.26) [Saccharomyces cerevisiae S288C GOR1]; 4-hydroxybutyrate dehydrogenase (EC 1.1.1.61) [Escherichia coli K-12 yihU]; glyoxylate reductase (NADP+) (EC 1.1.1.79) [Homo sapiens GRHPR; Mus musculus Grhpr; Saccharomyces cerevisiae S288C GOR1; Escherichia coli K-12 ghrA, ghrB; Arabidopsis thaliana GLYR1, GLYR2, HPR2, HPR3]; succinate semialdehyde reductase (NADPH) (EC 1.1.1.B47);  (EC 1.1.1.co)
   note: natural substrates
   ids: KEGG R09281; MetaCyc RXN-11002; SABIO-RK 10705; BRENDA BR51069
3. succinate semialdehyde + NAD+ + H2O = succinate + NADH + H+
   enzyme: succinate-semialdehyde dehydrogenase [NAD(P)+] (EC 1.2.1.16) [Saccharomyces cerevisiae S288C UGA2; Escherichia coli K-12 sad]; aminobutyraldehyde dehydrogenase (EC 1.2.1.19) [Homo sapiens ALDH1A1, ALDH9A1, ALDH2; Mus musculus Aldh1a1, Aldh9a1, Aldh2; Escherichia coli K-12 patD, puuC; Arabidopsis thaliana ALDH10A8, ALDH10A9]; glycolaldehyde dehydrogenase (EC 1.2.1.21) [Escherichia coli K-12 aldA]; succinate-semialdehyde dehydrogenase (NAD+) (EC 1.2.1.24) [Homo sapiens ALDH2, ALDH5A1; Mus musculus Aldh2, Aldh5a1; Escherichia coli K-12 puuC; Arabidopsis thaliana ALDH5F1]; 2,5-dioxovalerate dehydrogenase (EC 1.2.1.26) [Bacillus subtilis subsp. subtilis str. 168 gucD]; aldehyde dehydrogenase (NAD+) (EC 1.2.1.3) [Homo sapiens ALDH1A1, ALDH1B1, ALDH3A2, ALDH3B2, ALDH7A1, ALDH9A1, ALDH2; Mus musculus Aldh1a1, Aldh1a7, Aldh1b1, Aldh3a2, Aldh3b2, Aldh3b3, Aldh7a1, Aldh9a1, Aldh2; Saccharomyces cerevisiae S288C ALD2, ALD3, HFD1; Arabidopsis thaliana ALDH22A1, ALDH2B4, ALDH2B7, ALDH2C4, ALDH3F1, ALDH3H1, ALDH3I1, ALDH7B4; Bacillus subtilis subsp. subtilis str. 168 ywdH, aldX, dhaS, aldY]; succinate-semialdehyde dehydrogenase (NADP+) (EC 1.2.1.79) [Escherichia coli K-12 gabD; Bacillus subtilis subsp. subtilis str. 168 gabD]; L-glutamate gamma-semialdehyde dehydrogenase (EC 1.2.1.88) [Homo sapiens ALDH4A1; Mus musculus Aldh4a1; Saccharomyces cerevisiae S288C PUT2; Escherichia coli K-12 putA; Arabidopsis thaliana ALDH12A1; Bacillus subtilis subsp. subtilis str. 168 putC, rocA]
   note: NADP+ (ec 1.2.1.16, see R00714); natural substrates
   ids: KEGG R00713; MetaCyc RXN0-5293_WOP,SUCCINATE-SEMIALDEHYDE-DEHYDROGENASE-RXN; SABIO-RK 1085; BRENDA BR29388_WOP
Gene names in square brackets are Swiss-Prot proteins with that EC number.

Pathway: 4-aminobutanoate degradation IV (MetaCyc pathway; reactions matched in BKMS-react)